KDM1A (lysine (K)-specific demethylase 1A)
Signalling relations curated in SPIKE. Organism: Homo sapiens.

Member of: BHC (complex); HDAC1-LSD1-COREST (complex)
Upstream: ESCO1 activates (+) the regulation of H3 by KDM1A by physical interaction, acting on KDM1A [Choi 2010, PMID 20331966]
Upstream: RCOR1 activates (+) KDM1A by physical interaction [Shi 2007, PMID 17218267]
Upstream: ATR regulates (effect not stated) KDM1A by phosphorylation. QIN [Mu 2007, PMID 17478428]
Upstream: SUMO2 activates (+) the regulation of SCN1A by HDAC1-LSD1-COREST by physical interaction, acting on KDM1A [Ouyang 2009, PMID 19394292]
Downstream: KDM1A inhibits (-) the regulation of H3K4-unmet by H3K4-met by demethylation, acting on H3K4-met [Choi 2010, PMID 20331966]
Downstream: KDM1A activates (+) the regulation of H3K4-unmet by H3K4-met by demethylation, acting on H3K4-met [Shi 2007, PMID 17218267]
Downstream: KDM1A activates (+) the regulation of H3K9-unmet by H3K9-met by dehydroxylation, acting on H3K9-met [Shi 2007, PMID 17218267]
Downstream: KDM1A activates (+) H3 by demethylation, acting on H3C7 [Cheng 2010, PMID 20210320]
Downstream: KDM1A inhibits (-) TP53 by demethylation [Lan 2009, PMID 19381457]
Downstream: KDM1A inhibits (-) the regulation of TP53 by TP53BP1 by demethylation, acting on TP53 [Huang 2007, PMID 17805299]
Downstream: KDM1A inhibits (-) CHRNA1 [Shi 2004, PMID 15620353]
Downstream: KDM1A inhibits (-) CDKN1C [Shi 2004, PMID 15620353]
Downstream: KDM1A inhibits (-) ACTB [Shi 2005, PMID 16140033]
Downstream: KDM1A inhibits (-) SCN1A [Shi 2004, PMID 15620353]
Downstream: KDM1A inhibits (-) SCN2A [Shi 2005, PMID 16140033]
Downstream: KDM1A inhibits (-) SCN3A [Shi 2005, PMID 16140033]
Downstream: KDM1A inhibits (-) H3 by demethylation, acting on H3C7 [Forneris 2008, PMID 18343668]
Downstream: KDM1A activates (+) AR. LSD1 interacts with the androgen receptor and promotes androgen-dependent
transcription of target genes by ligand-induced demethylation
of mono- and dimethylated histone H3 at Lys 9 (H3K9 [Wissmann 2007, PMID 17277772]
Downstream: KDM1A activates (+) the regulation of KLK3 by AR by demethylation, acting on KLK3 [Zhu 2007, PMID 17707232]
Interacts with: H3-4 [PMID 17537733]; GDF9 (IP) [PMID 16169070]; IMMT (IP) [PMID 16169070, 16713569]; UNC119 (IP) [PMID 16169070]; SETDB1 (IP) [PMID 16169070]; ATP5MF (IP) [PMID 16169070]; ASCC2 (IP) [PMID 16169070]; RCOR1 (IP) [PMID 19703393]; CCDC90B (Y2H) [PMID 16169070]; CDC5L (Y2H) [PMID 17043677, 17145710]